Type: protein
Organism: Homo sapiens

Targets:
[this protein] up-regulates the activity of LCK by binding. PMID 20626350
[this protein] up-regulates the activity of ZAP70 by binding. PMID 1717999

Regulator: PTCRA
Identifier: Q6ISU1
Protein name: Pre T-cell antigen receptor alpha